tyrosine biosynthesis

Organism: Saccharomyces cerevisiae S288C
Source: YeastCyc 27.5

Reaction steps:
1. chorismate => prephenate (EC 5.4.99.5; CHORISMATEMUT-RXN)
   enzyme: chorismate mutase, encoded by ARO7 (YPR060C)
2. prephenate + NAD+ => 4-hydroxyphenylpyruvate + CO2 + NADH (EC 1.3.1.12; PREPHENATEDEHYDROG-RXN)
   enzyme: prephenate dehydrogenase, encoded by TYR1 (YBR166C); evidence: experimental, PMID 30771296
3. 4-hydroxyphenylpyruvate + L-glutamate <=> L-tyrosine + 2-oxoglutarate (EC 2.6.1.1, 2.6.1.57, 2.6.1.5, 2.6.1.27; TYROSINE-AMINOTRANSFERASE-RXN)
   enzyme: L-tyrosine:2-oxoglutarate aminotransferase, encoded by ARO8 (YGL202W); cofactors: pyridoxal 5'-phosphate; evidence: experimental, PMID 9491082

Genes (3): ARO7, TYR1, ARO8

Identifier: TYRSYN
Synonyms: tyrsyn; tyrosine biosynthesis I
Pathway class: L-tyrosine Biosynthesis
Part of: superpathway of chorismate metabolism
Linked pathways: chorismate -> chorismate biosynthesis
Evidence: author statement, computational
References: PMID 9491082, 1943992

Summary:
Biosynthesis of the aromatic amino acids tyrosine, phenylalanine, and tryptophan proceeds via a common pathway to chorismate, at which point the pathway branches[PMID 1943992]. One branch proceeds to tyrosine and phenylalanine, and the other to tryptophan. The series of reactions to chorismate, called the shikimate pathway, and the series of reactions from chorismate to tryptophan have been found to be common to all eukaryotes and prokaryotes studied thus far (as reported in [PMID 1943992]). In contrast, there appears to be two separate routes for tyrosine and phenylalanine biosynthesis from chorismate, only one of which has been found in S. cerevisiae [PMID 1943992]. S. cerevisiae, similar to E. coli, synthesize tyrosine and phenylalanine via the intermediate 4-hydroxyphenylpyruvate and phenylpyruvate, respectively, whereas some other organisms synthesize them via arogenate [PMID 1943992].

Aromatic amino acid biosynthesis in S. cerevisiae is controlled by a combination of feedback inhibition, activation of enzyme activity, and regulation of enzyme synthesis [PMID 1943992]. The carbon flow through the pathways is regulated primarily at the initial step and the branching points by the terminal end-products. The initial step of chorismate biosynthesis can be catalyzed by two isoenzymes Aro3p or Aro4p, whereby Aro3p is inhibited by phenylalanine, and Aro4p by tyrosine [PMID 1943992]. The first step in the phenylalanine-tyrosine branch is feedback inhibited by tyrosine and activated by tryptophan, and the first step in the tryptophan branch is feedback inhibited by tryptophan [PMID 1943992]. The transcriptional activator GCN4 regulates most of the genes encoding for the aromatic amino acid biosynthetic enzymes; however, no GCN4 regulation was found for TYR1 of the tyrosine branch, ARO7 of the tyrosine and phenylalanine branch or TRP1 of the tryptophan branch, [PMID 1943992].
